CTF1 (cardiotrophin 1)
Signalling relations curated in SPIKE. Organism: Homo sapiens.

- Member of: Class-I helical cytokines (family)
- Interacts with: TLX1 [PMID 10327073]